Reaction: CTP + Phosphatidate + H(+) = CDP-diacylglycerol + diphosphate
Mass and charge balanced.

The same reaction in each source database:
- KEGG: CTP + Phosphatidate <=> Diphosphate + CDP-diacylglycerol

Names: CTP:phosphatidate cytidyltransferase; phosphatidate cytidylyltransferase
EC numbers: 2.7.7.41 (phosphatidate cytidylyltransferase)
Source identifiers: KEGG R01799
MetaNetX MNXR189948
